# RELA (RELA proto-oncogene, NF-kB subunit) (part 6 of 7)

Organism: Homo sapiens
Source: CollecTRI2
Regulator class: DNA-binding transcription factor
Content: signed links from curated resources and from text mining of abstracts (ExTRI2); counts in brackets are statements of an increase or a decrease

Activated targets, continued:
- SESN2: ExTRI2; PMID 34765085
- MIR4255: ExTRI2; PMID 31711985
- PLD1: ExTRI2 (16 up, 0 down); PMID 20625243, 22890316, 20188462, 21867678, 23689131, 24103753, 18084005, 20473892
- ARG1: ExTRI2; PMID 30323677
- CRP: ExTRI2, TRRUST, NTNU Curated (7 up, 2 down); PMID 12667216, 17704137, 17513780, 16116232, 17652082, 11035101, 26519613, 18292576 and 2 more
- DIO2: ExTRI2 (4 up, 0 down); PMID 27187176, 16728495
- PDCD5: ExTRI2, NTNU Curated (2 up, 0 down); PMID 24343129, 26775586
- RIPK1: ExTRI2 (6 up, 0 down); PMID 26453509, 32605153, 35772362, 32961826, 27110557, 34071938, 28628031, 11551959 and 2 more
- BRINP3: ExTRI2; PMID 25251368
- NRG1: ExTRI2 (4 up, 0 down); PMID 18082154, 27918433, 37520965
- SLC12A6: ExTRI2; PMID 24655550
- DEFB4A: ExTRI2, HTRI, TRRUST (122 up, 0 down); PMID 12682256, 11207625, 21501152, 25481183, 11781391, 26480200, 19523197, 15240151 and 68 more
- LBP: ExTRI2 (2 up, 0 down); PMID 23194012
- KRT8: ExTRI2; PMID 26280121
- PID1: ExTRI2 (3 up, 0 down); PMID 23927930, 28400607
- PDCD1: ExTRI2 (7 up, 0 down); PMID 35190830, 34488792, 26162855, 30396745, 36773295
- SCN10A: ExTRI2 (2 up, 0 down); PMID 29545351, 36232927
- KAT6B: ExTRI2; PMID 36639835
- FURIN: ExTRI2 (2 up, 0 down); PMID 20980434
- SNAP23: ExTRI2; PMID 37086961
- CCNE2: ExTRI2; PMID 23181557
- MMP2: ExTRI2, TRRUST, DoRothEA_A (183 up, 24 down); PMID 17498959, 19303700, 20352621, 25128652, 24302614, 36329090, 36712528, 25633045 and 188 more
- TNPO1: ExTRI2; PMID 15064234
- AHR: ExTRI2 (6 up, 1 down); PMID 24236236, 24302727, 30283437, 34160206, 32678826, 11470802
- IL34: ExTRI2 (9 up, 0 down); PMID 24970360, 22039170, 31621133, 28886491, 22264405, 21181166, 25896238, 28474064

Repressed targets (564):
- SPTLC1: ExTRI2; PMID 33612070
- MIR1276: ExTRI2 (0 up, 4 down); PMID 32673666, 32225068, 24418602
- HNF4A: ExTRI2, NTNU Curated (2 up, 6 down); PMID 22301786, 26870992, 17950943, 24752868
- ZBTB7A: ExTRI2 (1 up, 1 down); PMID 31271899, 23054188
- AVPR2: ExTRI2; PMID 19828675
- ITGA2B: ExTRI2 (1 up, 1 down); PMID 24730061, 21454454
- NR1H3: ExTRI2 (1 up, 1 down); PMID 25475966, 25064633
- GADD45G (growth arrest and DNA damage inducible gamma): ExTRI2, TRRUST, DoRothEA_A (0 up, 2 down); PMID 23681230, 12932304
- NQO1: ExTRI2, HTRI (4 up, 9 down); PMID 9058597, 7857313, 18752316, 37638286, 26360102, 33565572, 25585822, 36699607 and 4 more
- HBE1 (hemoglobin subunit epsilon 1): ExTRI2 (1 up, 1 down); PMID 11942414, 15483747
- ACKR2: ExTRI2 (1 up, 1 down); PMID 33409877
- FNDC3B (fibronectin type III domain containing 3B): ExTRI2; PMID 19472311
- PON2: ExTRI2 (2 up, 2 down); PMID 19401157, 36249275
- SH2D1A: ExTRI2 (1 up, 2 down); PMID 18832568, 17627615, 16002423
- PROCR: ExTRI2 (1 up, 1 down); PMID 19620400, 28538400
- BRMS1: ExTRI2, NTNU Curated (0 up, 6 down); PMID 21765477
- FXR1: ExTRI2; PMID 30402866
- MIR203A: ExTRI2 (0 up, 3 down); PMID 29284791, 22205737, 31265948
- PPARA: ExTRI2, TRRUST, TFactS, NTNU Curated, DoRothEA_A (0 up, 7 down); PMID 10542237, 20054868, 23141142, 34444996
- OTUB2: ExTRI2; PMID 32003539
- FBLN1: ExTRI2 (1 up, 1 down); PMID 32640908, 23027620
- RMDN3: ExTRI2; PMID 25893721
- TRIB3: ExTRI2, TRRUST, TFactS, DoRothEA_A (1 up, 4 down); PMID 12736262, 23637839, 36078052
- AGTR1: ExTRI2 (1 up, 1 down); PMID 30537127
- NCSTN: ExTRI2 (0 up, 2 down); PMID 29899688, 22654105
- NR1D1: ExTRI2 (0 up, 3 down); PMID 24252172, 33676046, 33055157
- SIGIRR: ExTRI2 (1 up, 1 down); PMID 33945104, 31812341
- NAF1: ExTRI2, NTNU Curated; PMID 15722553, 12965196
- WFDC2: ExTRI2; PMID 34054511
- MIR4488: ExTRI2; PMID 32902737
- GADD45A (growth arrest and DNA damage inducible alpha): ExTRI2 (5 up, 6 down); PMID 16283526, 25359525, 11429707, 11150309, 23114628, 20025601, 15721278, 26441517 and 5 more
- PRDX1: ExTRI2 (0 up, 2 down); PMID 18070609, 31371410
- FAT1: ExTRI2 (3 up, 1 down); PMID 31992226
- E2F1: ExTRI2, TRRUST (2 up, 3 down); PMID 16725311, 23237561, 26850372, 34125448, 21625432, 17707233, 25628919, 9722600
- OTUD7B: ExTRI2 (1 up, 1 down); PMID 25907801, 32748687, 26928365
- CARD9 (caspase recruitment domain family member 9): ExTRI2; PMID 34769321
- SLC25A5: ExTRI2 (0 up, 3 down); PMID 35530146
- MPL: ExTRI2; PMID 30463008
- CLEC2D: ExTRI2; PMID 36300111
- AFP: ExTRI2 (3 up, 1 down); PMID 28970114, 36591565, 15466196, 26515460
- MIR1322: ExTRI2; PMID 34632963
- RASSF6: ExTRI2; PMID 23363221
- PPP3CC: ExTRI2; PMID 37660994
- SIM2: ExTRI2 (0 up, 2 down); PMID 31783895
- CX3CR1: ExTRI2 (5 up, 7 down); PMID 24862326, 23026294, 22941344, 27084772, 31138231, 32686027, 22815945
- TOLLIP (toll interacting protein): ExTRI2 (1 up, 1 down); PMID 35164650, 25620076
- CYP4F3: ExTRI2 (0 up, 3 down); PMID 36899906, 35947545, 16841097, 21703360
- IBSP: ExTRI2; PMID 15516323, 29753717
- CYLD: ExTRI2 (5 up, 4 down); PMID 15226292, 30269739, 31852310, 24495516, 25907801, 32228251, 27391066, 19046922 and 4 more
- SLC25A4 (solute carrier family 25 member 4): ExTRI2 (0 up, 3 down); PMID 28317877, 12738797, 17761891
- ALB (albumin): ExTRI2; PMID 27546535
- CDK5RAP3 (CDK5 regulatory subunit associated protein 3): ExTRI2 (0 up, 2 down); PMID 31829413
- TRH: ExTRI2 (0 up, 2 down); PMID 27187176
- BAG2: ExTRI2 (0 up, 2 down); PMID 25985852
- PHLPP2 (PH domain and leucine rich repeat protein phosphatase 2): ExTRI2; PMID 34394827
- CHRNA7: NTNU Curated; PMID 20926142
- PARD3: ExTRI2; PMID 24244864
- CSN2: ExTRI2, NTNU Curated (1 up, 3 down); PMID 10834938, 14976147
- CYP1A2: ExTRI2, GEREDB (0 up, 7 down); PMID 19002106, 34031539, 36775544
- MIR1262: ExTRI2; PMID 37867436
- PRKAA1: ExTRI2; PMID 31061619
- RAF1 (Raf-1 proto-oncogene, serine/threonine kinase): ExTRI2; PMID 19723087, 25607597
- F5: ExTRI2; PMID 27546535
- ACAN: ExTRI2 (1 up, 4 down); PMID 25494317, 33531032, 30367520, 26438479, 37343369, 35109750
- RIGI: ExTRI2 (1 up, 1 down); PMID 35891444
- CRIP2: ExTRI2 (1 up, 1 down); PMID 21540330, 26934316
- IQGAP1: ExTRI2 (1 up, 2 down); PMID 25684348, 33743313
- FOXA2: ExTRI2; PMID 38084145
- HEY1: ExTRI2; PMID 26431276
- FOXO3: ExTRI2, TRRUST (1 up, 4 down); PMID 19299143, 37188001, 28115715, 27091996, 16928772, 34455406, 24603988, 36445360 and 2 more
- IFNGR1 (interferon gamma receptor 1): ExTRI2 (1 up, 1 down); PMID 16426148, 31793076
- KLF2: ExTRI2 (0 up, 2 down); PMID 15988006, 29301761
- NOD1: ExTRI2 (3 up, 2 down); PMID 16757890, 19260860, 19723087, 20003503
- TREM2: ExTRI2 (0 up, 2 down); PMID 32626964, 28303091, 28680398
- NR1H4: ExTRI2; PMID 26867564
- DNTT: ExTRI2; PMID 21996578
- MIR488: ExTRI2; PMID 35343383
- MIR506: ExTRI2 (0 up, 4 down); PMID 23717581, 28926924, 27065335
- GKN2: ExTRI2, TRRUST; PMID 17595528
- PKHD1: ExTRI2; PMID 21300060
- SCX: ExTRI2; PMID 30825206
- IL5: ExTRI2 (1 up, 3 down); PMID 23934330, 22526597
- GSDMD (gasdermin D): ExTRI2 (1 up, 1 down); PMID 36384204, 36925932
- PCK1: ExTRI2, NTNU Curated (0 up, 6 down); PMID 20137375, 10913132, 21406501
- COL1A1: ExTRI2, TRRUST, TFactS, GEREDB, DoRothEA_A (0 up, 11 down); PMID 11277268, 10541434, 22139845, 22673730, 26655640, 31797546, 30972168
- EPHB3: ExTRI2; PMID 35582627
- CAV3: ExTRI2; PMID 30707892
- TAX1BP1: ExTRI2; PMID 37393841
- PINX1: ExTRI2 (0 up, 2 down); PMID 29017500, 31027734
- S1PR2: ExTRI2; PMID 29458005
- SP7: ExTRI2 (1 up, 1 down); PMID 34764323, 19414075, 30536618, 16410254
- AQP5: ExTRI2 (4 up, 16 down); PMID 11279049, 31811204, 29083535, 25847253, 29104484, 20522648, 26537593, 25878490 and 7 more
- CLEC10A: ExTRI2 (1 up, 1 down); PMID 17342418, 22593154
- CDK5R1: ExTRI2 (1 up, 1 down); PMID 19049962
- MIR200C: ExTRI2 (0 up, 3 down); PMID 32199621
- CLOCK: ExTRI2; PMID 34807912
- MIRLET7D: ExTRI2; PMID 34440358
- IDH1: ExTRI2; PMID 28400269, 30488444
- HRK: ExTRI2; PMID 23764004
- KISS1: ExTRI2; PMID 26607092
- TGFBR1: ExTRI2; PMID 29669252
- CYP1A1: ExTRI2, TRRUST (1 up, 6 down); PMID 19928584, 19275551, 20132803, 18078826, 11470802, 34171359, 30980910, 31682781
- SRXN1: ExTRI2 (1 up, 1 down); PMID 19747488, 20826812, 26026609
- PDCD10: ExTRI2 (0 up, 3 down); PMID 37606187
- WWOX: ExTRI2 (0 up, 2 down); PMID 25488911, 21115974
- GDE1: ExTRI2 (0 up, 4 down); PMID 21081469, 29044221, 29422113
- CCNG1: ExTRI2; PMID 32114412
- TCF7L2: ExTRI2; PMID 30245464
- EPCAM: ExTRI2, TRRUST (1 up, 4 down); PMID 11505407, 36428553, 25893293, 12926061
- EEF2K (eukaryotic elongation factor 2 kinase): ExTRI2; PMID 31636182
- NPHS2: ExTRI2 (1 up, 1 down); PMID 31638199, 29115406
- MIR98: ExTRI2 (0 up, 2 down); PMID 25277211, 26244871
- HSD17B1: ExTRI2, NTNU Curated (1 up, 2 down); PMID 15072545, 31992765
- TSC22D3: ExTRI2 (0 up, 2 down); PMID 33045197, 20106524
- MFGE8: ExTRI2; PMID 24645646
- FBLN5: ExTRI2; PMID 27181406
- PRKCE: ExTRI2; PMID 21196337, 23457043, 24603988
- HCK (HCK proto-oncogene, Src family tyrosine kinase): ExTRI2 (2 up, 1 down); PMID 31935288
- MIR23A: ExTRI2 (0 up, 4 down); PMID 31769216, 22634383
- TUG1: ExTRI2 (1 up, 1 down); PMID 31912578, 31930775
- FBXO5: ExTRI2; PMID 24860143
- DEPDC1 (DEP domain containing 1): ExTRI2; PMID 29963168, 28555424
- KRT15: ExTRI2; PMID 15060141
- GHRL: ExTRI2 (0 up, 4 down); PMID 29694505, 34125448
- COL2A1: ExTRI2, TRRUST, DoRothEA_A (2 up, 2 down); PMID 19022820, 23618358
- ACE: ExTRI2 (4 up, 1 down); PMID 26699146, 33490164
- PPIG: ExTRI2, TRRUST; PMID 19928584, 19505191
- BNIP3: ExTRI2, TFactS, NTNU Curated, DoRothEA_A (2 up, 28 down); PMID 19088195, 17082476, 23395931, 33388412, 16344406, 21293853, 31566215, 27886395 and 4 more
- APOE: ExTRI2 (1 up, 8 down); PMID 26981206, 15893602, 32203807, 25899745, 17553793, 18467438, 15181251, 18678613
- MYOD1: ExTRI2 (4 up, 16 down); PMID 20069545, 11009425, 15374962, 25580985, 21127072, 11847111, 14522944, 34619550 and 8 more
- TFF1: ExTRI2, TRRUST (2 up, 1 down); PMID 17565651, 34058470
- RASSF1 (Ras association domain family member 1): ExTRI2 (0 up, 2 down); PMID 17099724, 25628919
- ZBTB16: ExTRI2; PMID 22684508
- MYOCD: ExTRI2, GOA, NTNU Curated (0 up, 12 down); PMID 18296632, 30024594, 23702880, 25384061, 31838061
- SLC2A2: ExTRI2; PMID 31061619
- OVOL2: ExTRI2; PMID 35346238
- TMBIM6: ExTRI2; PMID 36250966
- A2M: ExTRI2, TFactS; PMID 11466367
- BMPR2: ExTRI2 (0 up, 2 down); PMID 33106824, 28755990
- SLPI: ExTRI2 (0 up, 2 down); PMID 11279141, 25056659
- CES2: ExTRI2; PMID 21237253
- KL: ExTRI2 (3 up, 16 down); PMID 29131380, 27760772, 21719790, 24386260, 27779100, 30612312, 21389697, 34274652 and 4 more
- PRKN: NTNU Curated; PMID 21858193
- SPTA1: ExTRI2; PMID 16732314
- CD99: ExTRI2 (1 up, 5 down); PMID 11369656, 22083306, 12774919
- STK40: ExTRI2; PMID 23233723
- ESR1 (estrogen receptor 1): ExTRI2 (3 up, 7 down); PMID 19433448, 25450861, 23829885, 35790443, 19584059, 29753772, 25752574, 17700572 and 3 more
- MIRLET7C (microRNA let-7c): ExTRI2 (1 up, 2 down); PMID 32960786, 24704393
- SIRT1: ExTRI2, HTRI, TRRUST, DoRothEA_A (10 up, 22 down); PMID 20617556, 23870485, 25311745, 22683888, 32852406, 31023999, 33785094, 29328070 and 21 more
- ITGA6: ExTRI2; PMID 26013602
- OPRK1: ExTRI2; PMID 32454946
- TNFRSF10A: ExTRI2, TRRUST, GEREDB, DoRothEA_A (2 up, 1 down); PMID 21243522, 12615723, 18421578
- SREBF2: ExTRI2 (1 up, 1 down); PMID 24360166, 35959888
- NR5A1: ExTRI2 (1 up, 1 down); PMID 12917325
- PHLDA1: ExTRI2 (4 up, 1 down); PMID 24954507
- MIR30A: ExTRI2 (0 up, 3 down); PMID 31561751, 28475173, 34750358
- CAPNS1: ExTRI2 (4 up, 1 down); PMID 20419804, 22355367, 34118141
- FOXP1: ExTRI2 (0 up, 2 down); PMID 32386462, 30213873, 25844669
- MIR27B: ExTRI2 (1 up, 2 down); PMID 20131257, 29661829, 26244871
- BRAP: ExTRI2; PMID 35488871
- NKIRAS1: ExTRI2; PMID 34929253
- SERPINB5: ExTRI2 (1 up, 1 down); PMID 22780967, 19728335, 21856005, 17458898, 22042369
- MIR1275 (microRNA 1275): ExTRI2; PMID 28901460
- HBZ: ExTRI2; PMID 10205175
- KCNMB1 (potassium calcium-activated channel subfamily M regulatory beta subunit 1): ExTRI2; PMID 24570002
- MIR513B: ExTRI2; PMID 29891911
- VPS26A: ExTRI2; PMID 35297035
- CMIP: ExTRI2 (0 up, 3 down); PMID 24067439, 25480873
- PRSS50: ExTRI2; PMID 25399078
- SFTPD: ExTRI2; PMID 32057894, 25919455
- MIR503HG (MIR503 host gene): ExTRI2; PMID 35707534
- TUBA1B: ExTRI2; PMID 29237383
- COMMD1: ExTRI2; PMID 25520503
- HDAC6: ExTRI2 (1 up, 1 down); PMID 23402884, 25817558
- FCGRT: ExTRI2, HTRI, DoRothEA_A (1 up, 1 down); PMID 17709515, 36602596
- SATB2: ExTRI2 (0 up, 3 down); PMID 29435145
- PSEN1: ExTRI2 (1 up, 2 down); PMID 25667085, 29352484, 22654105
- YAP1 (Yes1 associated transcriptional regulator): ExTRI2 (3 up, 2 down); PMID 33058278, 35210364, 28903400, 28923839
- CASP8: ExTRI2, GEREDB (1 up, 3 down); PMID 12615723, 28779128
- HMGCR: ExTRI2 (1 up, 3 down); PMID 26825354, 19095962, 26208883, 34626855
- PTPN6: ExTRI2, TRRUST (1 up, 2 down); PMID 18948549, 32343611, 17540846, 18292540
- DAPK1: ExTRI2 (1 up, 2 down); PMID 22096027, 21353277
- MAPK8: ExTRI2 (19 up, 27 down); PMID 16341124, 22899934, 15755895, 12446776, 15026320, 34542891, 17384263, 16483929 and 31 more
- GPRC5A: ExTRI2 (0 up, 5 down); PMID 36413416, 34553078
- IVL: ExTRI2 (1 up, 1 down); PMID 16140218, 23528210
- CPNE1: ExTRI2; PMID 34977878
- PCYT2: ExTRI2, TRRUST (1 up, 2 down); PMID 18583706, 36379282
- INPP5D: ExTRI2 (0 up, 2 down); PMID 19047050, 22509484
- PDK4: ExTRI2, TRRUST (0 up, 7 down); PMID 21625432, 37695914
- ABCA1: ExTRI2, TRRUST (11 up, 15 down); PMID 17135302, 16492740, 24953492, 26922321, 22498566, 29653102, 20103810, 31635197 and 14 more
- SIRT3: ExTRI2 (1 up, 1 down); PMID 37820280, 26141949
- MRC1: ExTRI2 (1 up, 1 down); PMID 36746295, 30084534, 38043934
- PLP1: ExTRI2; PMID 23880092
- MIR376C: ExTRI2 (1 up, 1 down); PMID 29441940
- HES1: ExTRI2, TRRUST, NTNU Curated (4 up, 1 down); PMID 17876798, 11884528
- AQP2 (aquaporin 2): ExTRI2 (3 up, 4 down); PMID 19828675, 19244407, 27980322, 30009821, 24466344
- LILRB1 (leukocyte immunoglobulin like receptor B1): ExTRI2; PMID 26261179
- RGS10: ExTRI2 (0 up, 3 down); PMID 34339853
- CDKN2A: ExTRI2, NTNU Curated (2 up, 2 down); PMID 17546045, 24213573, 24025864, 20887552, 36283853, 27110300
- LBH: ExTRI2; PMID 25557837
- MFN1: ExTRI2 (0 up, 2 down); PMID 31285364
- APAF1: ExTRI2 (1 up, 2 down); PMID 26183023
- CYP7A1: ExTRI2; PMID 33132196
- MME: ExTRI2 (0 up, 3 down); PMID 20947507
- ALPI: ExTRI2 (1 up, 1 down); PMID 10454539, 18780829, 12874830
- SLC22A2: ExTRI2 (0 up, 2 down); PMID 35059420
- COMT: ExTRI2, SIGNOR (0 up, 7 down); PMID 19291302, 26187567
- BHMT: ExTRI2, TRRUST (0 up, 3 down); PMID 16953798
- TP73: ExTRI2 (3 up, 3 down); PMID 12648451, 19763917, 18556456, 16953234, 20195489
- NKRF: ExTRI2 (1 up, 1 down); PMID 28322300, 22441735, 34953057, 23808420
- GDF5: ExTRI2 (3 up, 1 down); PMID 25223801, 28514714
- FAS-AS1: ExTRI2; PMID 27067490
- SMG1: ExTRI2; PMID 21627972
- PRDX4: ExTRI2; PMID 30968152
- HOXA9: ExTRI2 (0 up, 7 down); PMID 28723696, 23448971, 18068911, 33882503
- ARHGAP24 (Rho GTPase activating protein 24): ExTRI2; PMID 35812178
- DOT1L: ExTRI2; PMID 26214134
- PRX: ExTRI2; PMID 21472329
- PAGR1 (PAXIP1 associated glutamate rich protein 1): ExTRI2; PMID 23297421, 9336467
- HSP90B2P: ExTRI2; PMID 22490544, 9632711
- MIR26A1: ExTRI2 (1 up, 3 down); PMID 23254997, 26182366, 30756482
- FPR2: ExTRI2 (1 up, 1 down); PMID 29312335, 35018584
- TGFBR3: ExTRI2; PMID 23322721
- WWP1: ExTRI2; PMID 30978403
- VDR: ExTRI2 (1 up, 1 down); PMID 26322890, 20206692
- IRS1: ExTRI2 (1 up, 4 down); PMID 35320949, 26843885, 31060494, 31981662, 28987000
- PEBP1: ExTRI2 (2 up, 10 down); PMID 20370618, 34945007, 19633685, 19843864, 22224671, 18477483, 24655025, 20933602 and 4 more
- NLK: ExTRI2; PMID 26503628, 36250966
- FOSL1: ExTRI2, GEREDB (3 up, 1 down); PMID 15615716, 27286066, 19448637, 20703218
- APLNR: ExTRI2; PMID 32015687
- ANK3: ExTRI2 (0 up, 2 down); PMID 28181483
- AOC3: ExTRI2; PMID 35174543
- A4GALT: ExTRI2 (1 up, 1 down); PMID 16100442
- ACP5: ExTRI2; PMID 35702106
- PPARGC1A: ExTRI2 (5 up, 19 down); PMID 23563317, 19038972, 17003343, 37237941, 27616627, 21625432, 23342071, 26535995 and 12 more
- PCYT1A: ExTRI2 (0 up, 2 down); PMID 20661636
- VDAC3: ExTRI2; PMID 29378599
- OSR1: ExTRI2; PMID 37642735
- CACNA1C: ExTRI2 (0 up, 2 down); PMID 33911193, 33589793
- APBA2: ExTRI2; PMID 10777610
- CYP21A2: ExTRI2 (0 up, 2 down); PMID 19002106, 24413062
- GBE1 (1,4-alpha-glucan branching enzyme 1): ExTRI2; PMID 32439898
- PDPN: ExTRI2 (1 up, 2 down); PMID 31270434, 28122639, 21939555
- OTUD1: ExTRI2 (1 up, 1 down); PMID 29734366, 35280681
- MUL1: ExTRI2 (1 up, 1 down); PMID 37364176, 36696895
- EIF2AK3: ExTRI2 (1 up, 1 down); PMID 25142612, 27863427
- ABCE1: ExTRI2; PMID 30455394
- ERAL1: ExTRI2; PMID 19584059
- ANKH: ExTRI2 (0 up, 4 down); PMID 22437419
- MAPK3: ExTRI2 (1 up, 1 down); PMID 29758494, 19135439, 21343351
- NRP1: ExTRI2 (1 up, 3 down); PMID 35064377, 32664340, 16289960
- KLB: ExTRI2 (0 up, 3 down); PMID 29699061, 26670488, 36373585
- CD70: ExTRI2; PMID 34117815
- TNFRSF25: ExTRI2 (1 up, 3 down); PMID 25417048, 35063404, 25730901, 26474284
- PDZK1: ExTRI2; PMID 30632646
- ILK: ExTRI2 (3 up, 1 down); PMID 19334037, 26837762, 26905583, 25398317
- LINC01140: ExTRI2; PMID 31748847
- HSPA1B: ExTRI2, Pavlidis2021 (5 up, 3 down); PMID 24041570, 21439970, 23340653, 27524398, 32018209, 23836405, 22948204
- BMAL2: ExTRI2; PMID 24056880
- FLG: ExTRI2 (2 up, 4 down); PMID 33841016, 28347830, 34691014, 27313009, 33450637
- PTGIS: ExTRI2; PMID 36327673
- NCK1 (NCK adaptor protein 1): ExTRI2; PMID 36505250
- ATP2A2 (ATPase sarcoplasmic/endoplasmic reticulum Ca2+ transporting 2): ExTRI2 (0 up, 2 down); PMID 33589793, 25008120
- IL24: ExTRI2 (2 up, 1 down); PMID 24211183, 29749438
- TFF3: ExTRI2, TRRUST (2 up, 3 down); PMID 12912861, 12297725, 34279728, 26782605, 15177881
- FBP1: ExTRI2, TRRUST (0 up, 6 down); PMID 11023824, 19881551, 36900384, 32439898
- IL17RD: ExTRI2; PMID 30862497
- SLC9A2: ExTRI2, TRRUST (0 up, 3 down); PMID 11254504, 20722069
- RETN: ExTRI2 (1 up, 1 down); PMID 15578112, 21979391, 19275676
- MAP2K6: ExTRI2; PMID 28941865
- BMAL1: ExTRI2 (0 up, 2 down); PMID 34481895, 32078488
- DES: ExTRI2 (1 up, 1 down); PMID 31811410, 8417364
- CRMP1: ExTRI2; PMID 36317060
- SERPINA3: ExTRI2, TRRUST (1 up, 2 down); PMID 11027208, 8863511, 11466367
- ASS1: ExTRI2 (1 up, 2 down); PMID 17496212, 15820746, 26731042
- SMAD4: ExTRI2 (1 up, 1 down); PMID 23474441, 30419914
- CAV2: ExTRI2; PMID 30707892
- APBB1: ExTRI2; PMID 12653567
- NDRG1: ExTRI2 (1 up, 1 down); PMID 25200670, 29161883, 37047218
- VHL: ExTRI2; PMID 21168458
- TRAF3: ExTRI2 (0 up, 2 down); PMID 18947405, 30226589, 28418082, 33194960, 31923566, 17692804
- PVALB: ExTRI2; PMID 21378588
- CLEC7A: ExTRI2; PMID 28674449
- STAT5B: ExTRI2; PMID 28954886
- TET1: ExTRI2 (1 up, 1 down); PMID 29938218, 37016382
- MRGPRF: ExTRI2; PMID 22933289
- GPR34: ExTRI2; PMID 26851221
- RND3: ExTRI2 (0 up, 3 down); PMID 30009823
- GNPAT: ExTRI2 (0 up, 3 down); PMID 28292831
- GAPDH: ExTRI2; PMID 26059504
- PADI4 (peptidyl arginine deiminase 4): ExTRI2 (1 up, 3 down); PMID 24140127, 24198657
- CASP7: ExTRI2; PMID 22340043
- MEG3: ExTRI2; PMID 28374914, 32057180
- GLUL (glutamate-ammonia ligase): ExTRI2; PMID 35344214
- GPR39: ExTRI2; PMID 34743948
- LAMP3: ExTRI2; PMID 27697285
- FLT1: ExTRI2 (1 up, 1 down); PMID 23902770, 29845261
- RNF146: ExTRI2; PMID 28287403
- CIRBP: ExTRI2; PMID 28955803
- DUSP4: ExTRI2; PMID 23812841
- RBM24: ExTRI2; PMID 34558639
- SPRY2 (sprouty RTK signaling antagonist 2): ExTRI2 (1 up, 1 down); PMID 26026961, 32160544
- FFAR4: ExTRI2; PMID 27881903, 33880584
- ESRRB: ExTRI2; PMID 20978184
- PCK2: ExTRI2, TRRUST, SIGNOR, GEREDB, DoRothEA_A (0 up, 11 down); PMID 20137375, 10913132, 36358633
- TXNIP: ExTRI2 (1 up, 1 down); PMID 33612104, 30336978
- SCNN1G: ExTRI2 (0 up, 2 down); PMID 27522653
- F2R: ExTRI2 (1 up, 1 down); PMID 19723087, 32200667
- NCOR2: ExTRI2, TRRUST; PMID 17876798
- NR3C1: ExTRI2, NTNU Curated (5 up, 7 down); PMID 10935546, 35028860, 11381138, 31182584, 9792627, 36811108, 20153803, 19906234 and 2 more
- MAPK9: ExTRI2 (0 up, 2 down); PMID 12417721
- HSD11B2: ExTRI2, TRRUST, NTNU Curated (3 up, 1 down); PMID 15659537, 31315888
- CDKN1B: ExTRI2 (3 up, 5 down); PMID 19038492, 22856547, 15100294, 26056802, 19447221, 30726934, 36155410, 18566599
- SOX18: ExTRI2 (0 up, 10 down); PMID 29115856, 24269235, 35991176
- ABCG5: ExTRI2; PMID 34310734
- DSP (desmoplakin): ExTRI2; PMID 16862183
- PAX2: ExTRI2 (1 up, 1 down); PMID 22677559, 23437124
- PPP2CB: ExTRI2 (0 up, 4 down); PMID 26761431
- ESRRA: ExTRI2; PMID 21625432
- ERBIN: ExTRI2 (1 up, 1 down); PMID 32963622
- PPARD: ExTRI2, TRRUST, TFactS, DoRothEA_A (1 up, 5 down); PMID 14708613, 18037904, 21625432, 22683888, 29416623
- NR5A2: ExTRI2; PMID 34310734, 37173326
- CYP3A4: ExTRI2, HTRI, TRRUST, GEREDB, DoRothEA_A (4 up, 16 down); PMID 16608838, 19002106, 34031539, 36775544, 31280915, 30312753, 30848264, 24739263 and 4 more
- PPM1A: ExTRI2; PMID 19723087
- KCNIP2: ExTRI2 (0 up, 2 down); PMID 33911193, 30760025, 26175853
- FGF10: ExTRI2, NTNU Curated (0 up, 12 down); PMID 23558680, 20861353
- PRDX6: ExTRI2 (0 up, 6 down); PMID 27554973, 17382207, 26647763, 23364261, 21472329, 19553668
- CDKN2B: ExTRI2 (1 up, 1 down); PMID 21790895, 25015109
- GAS6: ExTRI2; PMID 31903163
- PSD4: ExTRI2 (0 up, 2 down); PMID 33932127
- GNRH1 (gonadotropin releasing hormone 1): ExTRI2 (1 up, 9 down); PMID 32168098, 33165202, 32658125, 25554578, 37118330, 23636330, 24158306
- KRT5: ExTRI2; PMID 16862183
- ABCC5: ExTRI2; PMID 22942241
- THBD: ExTRI2, TRRUST, DoRothEA_A (2 up, 14 down); PMID 17211835, 22406829, 19333555, 28538400, 24886404, 25039491, 27082844, 19609862 and 2 more
- LRP1: ExTRI2 (2 up, 3 down); PMID 27931217, 32400857, 33246059, 24440681
- DMC1: ExTRI2; PMID 30201439
- ELN: ExTRI2, NTNU Curated (1 up, 2 down); PMID 12055073, 15814588, 25752195, 8552187
- MYH6: ExTRI2; PMID 19620128
- TFPI: ExTRI2 (0 up, 3 down); PMID 19169266, 25303460, 19631649
- GCLM: ExTRI2 (1 up, 2 down); PMID 20159942, 33565572, 33424997
- SLC28A1: ExTRI2; PMID 22580602
- FZR1: ExTRI2; PMID 24860143
- NR1I3: ExTRI2 (0 up, 2 down); PMID 34217990, 15382119, 18334180
- PTEN: ExTRI2, TRRUST, NTNU Curated (25 up, 34 down); PMID 17334236, 19940030, 14729949, 31896494, 30977354, 28823542, 19047050, 22509484 and 33 more
- CES1: ExTRI2 (1 up, 1 down); PMID 34217990, 33878036, 35252551
- BGLAP: ExTRI2 (2 up, 5 down); PMID 26179215, 34358809, 27401008, 22738794, 29753717, 22441665
- INS: ExTRI2 (0 up, 2 down); PMID 22558381, 26306596, 32771559
- CSNK2A2: ExTRI2 (1 up, 1 down); PMID 10849443, 19027835
- PDCD4: ExTRI2 (5 up, 6 down); PMID 24237305, 23597671, 34613548, 31974197, 31042008, 34249905, 27533779, 28736552 and 4 more
- NPNT: ExTRI2 (0 up, 2 down); PMID 21689636
- DSPP: ExTRI2 (2 up, 1 down); PMID 35485233, 24024985
- KDM1A: ExTRI2; PMID 33367935
- PHEX (phosphate regulating endopeptidase X-linked): ExTRI2, NTNU Curated (0 up, 4 down); PMID 20817730, 30440055
- TICAM1: ExTRI2 (0 up, 2 down); PMID 29375693, 14960149, 19723087
- MIR194-1 (microRNA 194-1): ExTRI2 (0 up, 2 down); PMID 32522221
- DSC1: ExTRI2; PMID 37620794
- TP63: ExTRI2 (0 up, 3 down); PMID 24127607, 22020940
- SLC2A4: ExTRI2 (3 up, 11 down); PMID 16024167, 23462193, 25123536, 33850540, 31618665, 25834641, 26453063, 22735681 and 2 more
- CST7: ExTRI2; PMID 11279141
- ING4: ExTRI2 (0 up, 2 down); PMID 19775294, 21056991
- LYL1: ExTRI2; PMID 36119114
- KDM2A: ExTRI2, TRRUST (1 up, 1 down); PMID 20080798, 22684508
- FAF1: ExTRI2, TRRUST (3 up, 2 down); PMID 17046979, 24810049, 28030825, 19223589
- PIAS1: ExTRI2 (1 up, 1 down); PMID 31784083, 28276104
- MAT1A: ExTRI2; PMID 32080887
- MITF: ExTRI2 (1 up, 4 down); PMID 28276104, 32673666, 24771846, 26824319
- APOA1: ExTRI2 (4 up, 13 down); PMID 30012475, 12882972, 19041816, 31842455, 32820707, 32708494, 34903152, 29442267 and 2 more
- AQP7: ExTRI2; PMID 27763558
- CDH1: ExTRI2, TRRUST (5 up, 15 down); PMID 20683022, 30825051, 26782945, 34881782, 27013894, 26218882, 23483258, 23715780 and 13 more
- SMN1: ExTRI2 (1 up, 1 down); PMID 28808928, 36619669
- GAST: ExTRI2, NTNU Curated (1 up, 5 down); PMID 24009751, 16081638, 19166966, 10706730
- TRIM60: ExTRI2; PMID 21205214
- BANF1: ExTRI2; PMID 37855526
- SLC23A1: ExTRI2 (0 up, 3 down); PMID 30285481, 29631379
- CUEDC2 (CUE domain containing 2): ExTRI2; PMID 34257080
- SLC26A3: ExTRI2 (0 up, 3 down); PMID 37573425, 28823863
- AGR2: ExTRI2; PMID 33059262
- ARRB1: ExTRI2 (3 up, 2 down); PMID 29485902
- SYVN1: ExTRI2; PMID 26536657
- KRT32: ExTRI2; PMID 12372765
